HLR1 (SGD:S000002936)
Organism: Saccharomyces cerevisiae S288C
Type: Gene Ontology causal activity model

Annotated activities:
- HLR1 has no recorded molecular function [GO_REF:0000015]
- HLR1 acts in fungal-type cell wall organization [PMID 11532139]
Other statements:
- HLR1 (located in cytoplasm) [PMID 14562095]